# Hepatocytes
Organism: Homo sapiens
Source: PanglaoDB, cell type

Members (155):
- 2, A1CF, ABCC3, ABCD3, ACADM, ACAT2, ACLY, ACSS2, AFP, AHR, AKR1C1, ALB, ALDH6A1, AMBP, ANG, ANXA13, APOA1, APOA2, APOA5, APOB, APOC3, APOH, APOM, AQP3, AQP9, AR, ARG1, ASGR1, ASL, ASS1, ATIC, ATP7B, AZGP1, BCHE, BNIP3, C1orf53, C4B, CDH1, CEBPA, CP, CPS1, CRP, CTNNB1, CYP1A1, CYP1A2, CYP2A6, CYP2A7, CYP2B6, CYP2C19, CYP2C8
- CYP2C9, CYP2D6, CYP2E1, CYP3A4, CYP3A7, CYP7A1, DEFB1, EID2, ENTPD5, EPB41L4B, EPPK1, FGA, FGB, FGFR4, FGG, FGL1, FOSL1, FOXA1, FOXA2, FOXA3, FST, G0S2, G6PC1, GC, GCK, GHR, GJB2, GLS2, GLUL, GOLT1A, GPAT4, GPC3, GRB14, GRP, GSTA2, HAL, HAMP, HHEX, HMGCS1, HNF4A, HPR, HSD11B1, KIF13B, LEPR, LIPC, LRP5, MASP2, MCC, MRPS18C, MSMO1
- NNT, NOS2, NR1I3, O70165, OCIAD1, ORM1, OTC, P04939, P33267, P58710, PAH, PCK1, PHLDA1, PLIN1, PLSCR1, PON3, PROX1, PRRG4, Q00896, RCAN1, RHOB, RND3, RPP25L, SAA4, SAMD5, SAT2, SCD, SDC2, SEC16B, SERPINA1, SERPINA6, SERPINH1, SFRP5, SLBP, SLC10A1, SLC2A2, SLPI, SPTBN1, SULT1A1, TAT, TFR2, TKFC, TM4SF4, TM4SF5, TM7SF2, TMEM97, TP53INP2, TTC36, TTR, UCP2
- UGT1A1, VDR, WT1, WTAP, ZHX2